Left side:
- borneol: CHEBI:28093; formula C10H18O, charge 0; SMILES CC1(C)C2CCC1(C)C(O)C2
- NAD(+) [NAD(1−)]: CHEBI:57540; formula C21H26N7O14P2, charge -1; SMILES NC(=O)c1ccc[n+]([C@@H]2O[C@H](COP(=O)([O-])OP(=O)([O-])OC[C@H]3O[C@@H](n4cnc5c(N)ncnc54)[C@H](O)[C@@H]3O)[C@@H](O)[C@H]2O)c1
Right side:
- camphor: CHEBI:36773; formula C10H16O, charge 0; SMILES CC12CCC(CC1=O)C2(C)C
- NADH [NADH(2−)]: CHEBI:57945; formula C21H27N7O14P2, charge -2; SMILES NC(=O)C1=CN([C@@H]2O[C@H](COP(=O)([O-])OP(=O)([O-])OC[C@H]3O[C@@H](n4cnc5c(N)ncnc54)[C@H](O)[C@@H]3O)[C@@H](O)[C@H]2O)C=CC1
- H(+) [hydron]: CHEBI:15378; formula H, charge 1; SMILES [H+]
Reaction SMILES (left to right): CC1(C)C2CCC1(C)C(O)C2.NC(=O)C1=CC=C[N+]([C@@H]2O[C@H](COP(=O)([O-])OP(=O)([O-])OC[C@H]3O[C@@H](N4C=NC5=C4N=CN=C5N)[C@H](O)[C@@H]3O)[C@@H](O)[C@H]2O)=C1>>CC12CCC(CC1=O)C2(C)C.NC(=O)C1=CN([C@@H]2O[C@H](COP(=O)([O-])OP(=O)([O-])OC[C@H]3O[C@@H](N4C=NC5=C4N=CN=C5N)[C@H](O)[C@@H]3O)[C@@H](O)[C@H]2O)C=CC1.[H+]
Status: approved, chemically balanced.

Enzymes curated in Swiss-Prot (1 proteins, 1 organisms):
- Lavandula x intermedia (Lavandin) (Lavandula angustifolia x Lavandula latifolia): BDH, Borneol dehydrogenase, mitochondrial (K4N0V2; physiological direction left-to-right; experimental; PMID:23058847)

Literature: PMID:23058847

These participants make up RHEA:68828: borneol + NAD(+) = camphor + NADH + H(+)
General form of 2 reaction(s):
- (1R,2S,4R)-borneol + NAD(+) = (1R,4R)-camphor + NADH + H(+) (RHEA:17329)
- (1S,2R,4S)-borneol + NAD(+) = (1S,4S)-camphor + NADH + H(+) (RHEA:22128)
